microRNA: hsa-miR-4329
Species: Homo sapiens
Database: miRTarBase
Content: experimentally tested microRNA to target interactions; genes are those of the organism named

Weak evidence from HITS-CLIP, PMID 19536157 (6):
LRIG2 PRKX RAB40A STON2 SIGLEC8 ZNF177

Weak evidence from HITS-CLIP, PMID 23313552 (5):
ARHGEF18 PHTF2 SLX4IP CAMK2N1 ITPRIPL2

Weak evidence from HITS-CLIP, PMID 23706177 (1):
- TRMT9B (tRNA methyltransferase 9B (putative))

Weak evidence from HITS-CLIP, PMID 23824327 (24):
CD300E, CRISPLD2, DCTN3, GMPS, GP2, HERPUD2, IL17REL, IRAG1, LONRF2, MGLL, MLLT6, MRPS17, NCKIPSD, NDUFA9, POLR3K, PPP1R15A, PRMT8, PTCHD3, SKAP2, SLC43A2, TMEM198, TMTC2, ZFAND4, ZNF74

Weak evidence from HITS-CLIP, PMID 24906430 (2):
- NFAM1 (NFAT activating protein with ITAM motif 1)
- BICD2 (BICD cargo adaptor 2)

Weak evidence from HITS-CLIP, PMID 27418678 (5):
CCDC170, SHISA2, LIN52, LRRC40, POLR3A

Weak evidence from HITS-CLIP, PMID 28735896 (1):
- UQCRFS1 (ubiquinol-cytochrome c reductase, Rieske iron-sulfur polypeptide 1)

Weak evidence from PAR-CLIP, PMID 20371350 (6):
ZNF45, OTUD1, MYL12B, TMBIM4, CHSY1, ZNF85

Weak evidence from PAR-CLIP, PMID 21572407 (9):
- APIP (APAF1 interacting protein)
- CC2D2A (coiled-coil and C2 domain containing 2A)
- CLIP4 (CAP-Gly domain containing linker protein family member 4)
- COLEC10 (collectin subfamily member 10)
- CSRNP3 (cysteine and serine rich nuclear protein 3)
- KLF13 (KLF transcription factor 13)
- PRKAB2 (protein kinase AMP-activated non-catalytic subunit beta 2)
- TBX18 (T-box transcription factor 18)
- ZNF260 (zinc finger protein 260)

Weak evidence from PAR-CLIP, PMID 22012620 (2):
- TARS1 (threonyl-tRNA synthetase 1)
- CSTF1 (cleavage stimulation factor subunit 1)

Weak evidence from PAR-CLIP, PMID 22100165 (7):
HLA-DOA, HTR2A, KLHL32, MYH9, PLET1, SLC12A3, ZDHHC2

Weak evidence from PAR-CLIP, PMID 23446348 (7):
- ARID2 (AT-rich interaction domain 2)
- CEP97 (centrosomal protein 97)
- ZSCAN25 (zinc finger and SCAN domain containing 25)
- H3C6 (H3 clustered histone 6)
- ZNF579 (zinc finger protein 579)
- KLHL15 (kelch like family member 15)
- ONECUT2 (one cut homeobox 2)

Weak evidence from PAR-CLIP, PMID 23592263 (15):
DCAF7, DPM2, EHD1, GABRB1, HOXD3, MICAL2, NUCB1, PTMA, SLC2A14, SLFN12L, STK17B, SVOP, ZBTB7A, ZNF33A, ZNF451

Weak evidence from PAR-CLIP, PMID 24398324 (1):
LAMTOR1

Weak evidence from PAR-CLIP, PMID 26701625 (6):
BCL2L12, GLIS2, MUC3A, PALD1, PELP1, SLC37A2

Weak evidence from PAR-CLIP, PMID 27292025 (15):
GPR63 MSMO1 CNBP SP140L CDKN1A CPM GPR173 ZNF207 NDUFB11 RPH3AL APOBEC3F RIMBP3C RPL18A TBC1D15 ZNF699
